Organism: Chlorobaculum parvum (strain DSM 263 / NCIMB 8327) (Chlorobium vibrioforme subsp. thiosulfatophilum)

Sub-pathway: L-isoleucine from 2-oxobutanoate
Step 3 of 4: Dihydroxy-acid dehydratase, gene ilvD (Cpar_0635), UniProt B3QMA2, EC 4.2.1.9
  (2R)-2,3-dihydroxy-3-methylbutanoate => 3-methyl-2-oxobutanoate + H2O [RHEA:24809]
  (2R,3R)-2,3-dihydroxy-3-methylpentanoate => (S)-3-methyl-2-oxopentanoate + H2O [RHEA:27694]
  Cofactors: [2Fe-2S] cluster, Mg(2+)
  Evidence for the pathway: by sequence model

Pathway: L-isoleucine biosynthesis (amino-acid biosynthesis) in Chlorobaculum parvum (strain DSM 263 / NCIMB 8327) (Chlorobium vibrioforme subsp. thiosulfatophilum).
